# ASTN1
Type: protein
Organism: Homo sapiens
Identifier: O14525
Protein name: Astrotactin-1

Curated causal relations that act on it:
- ASTN2 (Astrotactin-2) down-regulates the quantity of ASTN1 by binding.
  Evidence (PMID 20573900; Homo sapiens, HEK-293 cell): Biochemical and flow cytometry experiments show that ASTN2 forms a complex with ASTN1 and regulates surface expression of ASTN1. Coexpression with ASTN2 reduces the cell surface localization of ASTN1.